# References for The Putative Trichomonas Porin-1 (T-Porin-1) Family (TC 1.B.90)

Rada, P., P. Doležal, P.L. Jedelský, D. Bursac, A.J. Perry, M. Šedinová, K. Smíšková, M. Novotný, N.C. Beltrán, I. Hrdý, T. Lithgow, and J. Tachezy. (2011). The core components of organelle biogenesis and membrane transport in the hydrogenosomes of Trichomonas vaginalis. PLoS One 6: e24428.
Tachezy, J., A. Makki, and I. Hrdý. (2022). The hydrogenosome of Trichomonas vaginalis. J Eukaryot Microbiol 69: e12922.